SEPTIN12 (Homo sapiens): relations recorded in Comparative Toxicogenomics Database

SEPTIN12 is affected by Arsenic [PMID 25304211]; all-trans-retinoic acid [PMID 23724009]; benzo[a]pyrene [PMID 27901495]; valproic acid [PMID 29154799].